CAPN3 (calpain 3)
Homo sapiens, CollecTRI2

Regulator class: other regulator or complex
Content: signed links from curated resources and from text mining of abstracts (ExTRI2); counts in brackets are statements of an increase or a decrease

Activated targets (2):
- BCL2 (BCL2 apoptosis regulator): GOA; PMID 18073330
- CFLAR (CASP8 and FADD like apoptosis regulator): GOA; PMID 18073330

Repressed targets (1):
- MYOD1 (myogenic differentiation 1): GOA; PMID 20139084
